One subsystem of iCBG21FR (BioModels MODEL2102050001), a genome-scale metabolic model of Corynebacterium glutamicum ATCC 13032: 10 reactions and 5 genes.

- NADH + D-Glyceraldehyde + H+ <=> NAD+ + Glycerol in the cytosol. Alcohol dehydrogenase (glycerol) (EC 1.1.1.72, 1.1.1.21), encoded by lcl_NC_006958_1_prot_WP_011015597_1_2920.
- Butanol + NAD+ <=> NADH + H+ + Butanal in the cytosol. Alcohol dehydrogenase (butanol) (EC 1.1.1.-), encoded by lcl_NC_006958_1_prot_WP_011015597_1_2920.
- Acetol + H+ + NADPH => (S)-Propane-1,2-diol + NADP+ in the cytosol. Aldose reductase (acetol), encoded by lcl_NC_006958_1_prot_WP_011015597_1_2920.
- Catechol + O2 => 2 H+ + Cis,cis-Muconate in the cytosol. Catechol 1,2-dioxygenase; (EC 1.13.11.1), encoded by lcl_NC_006958_1_prot_WP_011015093_1_2285.
- Cis,cis-Muconate + H+ <=> Mucolactone in the cytosol. Muconate cycloisomerase (EC 5.5.1.1), encoded by lcl_NC_006958_1_prot_WP_011015092_1_2284.
- NAD+ + Choline => NADH + Betaine aldehyde + H+ in the cytosol. Choline dehydrogenase (EC 1.1.1.1, 1.1.1.-), encoded by lcl_NC_006958_1_prot_WP_011014164_1_1124.
- NADH + Acetaldehyde + H+ => NAD+ + Ethanol in the cytosol. Alcohol dehydrogenase  reverse rxn  acetaldehyde   ethanol (EC 1.1.1.1, 1.1.1.71), encoded by lcl_NC_006958_1_prot_WP_011014164_1_1124 or lcl_NC_006958_1_prot_WP_011015397_1_2680.
- Ethanol + NAD+ <=> NADH + H+ + Acetaldehyde in the cytosol. Alcohol dehydrogenase (ethanol) (EC 1.1.1.1, 1.1.1.71), encoded by lcl_NC_006958_1_prot_WP_011014164_1_1124 or lcl_NC_006958_1_prot_WP_011015397_1_2680 or lcl_NC_006958_1_prot_WP_011015597_1_2920.
- 1-Propanol + NAD+ <=> NADH + H+ + Propanal in the cytosol. ALCD3, encoded by lcl_NC_006958_1_prot_WP_011015597_1_2920.
- NADH + H+ + Propanal <=> 1-Propanol + NAD+ in the cytosol. Alcohol dehydrogenase Propanal (EC 1.1.1.51, 1.1.1.2, 1.1.1.1, 1.1.1.202, 1.1.1.21), encoded by lcl_NC_006958_1_prot_WP_011015597_1_2920.

Genes: lcl_NC_006958_1_prot_WP_011015597_1_2920, lcl_NC_006958_1_prot_WP_011014164_1_1124, lcl_NC_006958_1_prot_WP_011015397_1_2680, lcl_NC_006958_1_prot_WP_011015093_1_2285, lcl_NC_006958_1_prot_WP_011015092_1_2284

Subsystem: G cgb00623